MNXR162872: Triacylglycerol acylhydrolase (16:0/20:5(5Z,8Z,11Z,14Z,17Z)/20:4(5Z,8Z,11Z,14Z))

Reaction: 1,2-Diacyl-sn-glycerol(16:0/20:5(5Z,8Z,11Z,14Z,17Z)) + (5Z,8Z,11Z,14Z)-eicosatetraenoate = Triacylglycerol (16:0/20:5(5Z,8Z,11Z,14Z,17Z)/20:4(5Z,8Z,11Z,14Z)) + H2O
Not balanced or not checked.

The same reaction in each source database:
- BiGG TAGAH_PALM_EPA_ARA_c (Triacylglycerol acylhydrolase (16:0/20:5(5Z,8Z,11Z,14Z,17Z)/20:4(5Z,8Z,11Z,14Z))): H+ + Arachidonic acid + 1,2-Diacyl-sn-glycerol(16:0/20:5(5Z,8Z,11Z,14Z,17Z)) = H2O H2O + Triacylglycerol (16:0/20:5(5Z,8Z,11Z,14Z,17Z)/20:4(5Z,8Z,11Z,14Z))
